Organism: Homo sapiens
Source: UniProt tissue, tissue

Members (7):
CHP1, CRB1, CRB2, MPP4, USH2A, VWA8, ZNF408

Category: Fetal eye